A compound

Properties
- Formula: C6H14O6
- Exact mass: 182.0790
- Mol weight: 182.17

Reactions
- this compound + NAD+ <=> L-Sorbose + NADH + H+ (R07145, EC 1.1.1.14)

Name of this compound: L-Iditol
KEGG compound C01507

Comment
- D-Iditol

Cross-references
- CAS: 488-45-9
- PubChem: 4675
- ChEBI: 18202
- NIKKAJI: J92.811I
